Kinetic measurements of one enzymatic reaction
Tetrahymena pyriformis: 20alpha-hydroxysteroid dehydrogenase (EC 1.1.1.149), P35430. Source: Purification and characterization of a novel dimeric 20 alpha-hydroxysteroid dehydrogenase from Tetrahymena pyriformis (PMID 8280099).
  forward direction; rate law Michaelis-Menten; recombinant; pH 6.5, 25 °C; Vmax 5.833e-05 mol s^-1 g^-1, concentration(NADPH) 0.0001 M, Km(17alpha-Hydroxypregnenolone) 3.4e-06 M, Vmax/Km(17alpha-Hydroxypregnenolone) 16.83 l g^-1 s^-1

Reaction: H+ + NADPH + 17alpha-Hydroxypregnenolone <-> NADP+ + 3beta,17alpha-Dihydroxypregn-5-en-20-ol (SABIO-RK)